MNXR101847: Beta-N-acetylhexosaminidase A, lysosomal

Reaction: N-acetyl-D-glucosamine + sulfate + Keratan sulfate II (core 2-linked), degradation product 5 = Keratan sulfate II (core 2-linked), degradation product 3 + 2 H2O
Not balanced or not checked.
Compounds:
- N-acetyl-D-glucosamine (MNXM1105935; chebi:506227), C8H15NO6, charge 0, SMILES CC(=O)N[C@H]1C(O)O[C@H](CO)[C@@H](O)[C@@H]1O
- sulfate (MNXM58; chebi:16189), O4S, charge -2, SMILES O=S(=O)([O-])[O-]
- Keratan sulfate II (core 2-linked), degradation product 5 (MNXM6304; biggM:ksii_core2_deg5)
- Keratan sulfate II (core 2-linked), degradation product 3 (MNXM8807; biggM:ksii_core2_deg3)
- H2O (WATER; mnx:WATER), H2O, charge 0, SMILES [H]O[H]

The same reaction in each source database:
- BiGG NACHEXA20ly (Beta-N-acetylhexosaminidase A, lysosomal): N-Acetyl-D-glucosamine + H+ + Keratan sulfate II (core 2-linked), degradation product 5 + Sulfate = 2 H2O H2O + Keratan sulfate II (core 2-linked), degradation product 3
